Organism: Mycobacterium tuberculosis H37Rv
Source: CoryneRegNet 7

Repressed targets (1):
- mmr (Rv3065), multidrug resistance protein Mmr: site ATGTACAAATGTAC, experimental (Minch et al. 2015), PMID 25581030

Regulon: Rv3066 regulon
Regulator gene: DeoR family transcriptional regulator
